Equation: 9-ribosyl-trans-zeatin 5'-phosphate + H2O = trans-zeatin + D-ribose 5-phosphate
Left side:
- 9-ribosyl-trans-zeatin 5'-phosphate [9-ribosyl-trans-zeatin 5'-phosphate(2−)]: CHEBI:87947; formula C15H20N5O8P, charge -2; SMILES C/C(=C\CNc1ncnc2c1ncn2[C@@H]1O[C@H](COP(=O)([O-])[O-])[C@@H](O)[C@H]1O)CO
- H2O [water]: CHEBI:15377; formula H2O, charge 0; SMILES O
Right side:
- trans-zeatin: CHEBI:16522; formula C10H13N5O, charge 0; SMILES C/C(=C\CNc1ncnc2[nH]cnc12)CO
- D-ribose 5-phosphate [D-ribofuranose 5-phosphate(2−)]: CHEBI:78346; formula C5H9O8P, charge -2; SMILES O=P([O-])([O-])OC[C@H]1OC(O)[C@H](O)[C@@H]1O
Reaction SMILES (left to right): C/C(=C\CNC1=C2N=CN([C@@H]3O[C@H](COP(=O)([O-])[O-])[C@@H](O)[C@H]3O)C2=NC=N1)CO.[H]O[H]>>C/C(=C\CNC1=C2N=CNC2=NC=N1)CO.O=P([O-])([O-])OC[C@H]1OC(O)[C@H](O)[C@@H]1O
Status: approved, chemically balanced.

Enzymes curated in Swiss-Prot (25 proteins, 7 organisms):
- Arabidopsis thaliana (Mouse-ear cress): LOG2 (Q5BPS0; experimental; PMID:19837870); LOG8 (Q84MC2; experimental; PMID:19837870); LOG7 (Q8GW29; experimental; PMID:19837870); LOG3 (Q8L8B8; experimental; PMID:19837870); LOG5 (Q8LBB7; experimental; PMID:19837870); LOG1 (Q8RUN2; experimental; PMID:19837870); LOG4 (Q9LFH3; experimental; PMID:19837870); LOG6 (Q9LYV8); LOG9 (Q9XH06)
- Fusarium pseudograminearum (strain CS3096) (Wheat and barley crown-rot fungus): FCK1 (K3VH30; experimental; PMID:28802024)
- Mycobacterium tuberculosis (strain ATCC 25618 / H37Rv): log (O05306; experimental; PMID:25728768)
- Oryza sativa subsp. japonica (Rice): LOGL9 (B7E7M8); LOGL2 (B9F166); LOGL8 (Q0DFG8); LOGL6 (Q0JBP5); LOGL7 (Q5TKP8); LOG (Q5ZC82; experimental; PMID:17287810); LOGL10 (Q7XDB8); LOGL5 (Q84M85); LOGL4 (Q851C7); LOGL3 (Q8H7U8); LOGL1 (Q8LR50)
- Mycobacterium marinum (strain ATCC BAA-535 / M): MMAR_4233 (B2HS63; by similarity)
- Pseudomonas aeruginosa (strain ATCC 15692 / DSM 22644 / CIP 104116 / JCM 14847 / LMG 12228 / 1C / PRS 101 / PAO1): PA4923 (P48636; by similarity)
- Rhodococcoides fascians (Rhodococcus fascians): fas6 (P46378; by similarity)

Literature: PMID:25728768, PMID:19837870, PMID:17287810

Enzyme classification: EC 3.2.2.n1, cytokinin riboside 5'-monophosphate phosphoribohydrolase
Cross-references: MetaCyc RXN-4314; KEGG R08070
Rhea entry RHEA:48564.
